Cenpe (MGI:MGI:1098230)
Organism: Mus musculus
Type: Gene Ontology causal activity model

Annotated activities:
- Cenpe acts causally upstream of or within attachment of spindle microtubules to kinetochore [PMID 12147697]
Other statements:
- Cenpe (located in chromosome, centromeric region) [PMID 11084331]
- Cenpe (located in kinetochore (part of fibroblast)) [PMID 17938250]
- Cenpe (located in kinetochore (part of spermatocyte)) [PMID 18765791]
- Cenpe (part of outer kinetochore) [PMID 19283064]